Prkx (MGI:MGI:1309999)
GO-CAM causal activity model. Organism: Mus musculus.

Annotated activities:
- Prkx has protein serine/threonine kinase activity [sequence similarity: PMID 10729225]